Pathway: molybdopterin biosynthesis
Organism: Syntrophomonas wolfei subsp. wolfei (strain DSM 2245B / Goettingen)

Class: Cofactor biosynthesis

Member: GTP 3',8-cyclase, gene moaA (Swol_1860), UniProt Q0AVU6, EC 4.1.99.22
  GTP + AH2 + S-adenosyl-L-methionine = (8S)-3',8-cyclo-7,8-dihydroguanosine 5'-triphosphate + 5'-deoxyadenosine + L-methionine + A + H(+) [RHEA:49576]
  Cofactors: [4Fe-4S] cluster
  Function: Catalyzes the cyclization of GTP to (8S)-3',8-cyclo-7,8-dihydroguanosine 5'-triphosphate.
  Evidence for the pathway: by sequence model
Member: Cyclic pyranopterin monophosphate synthase, gene moaC (Swol_1859), UniProt Q0AVU7, EC 4.6.1.17
  (8S)-3',8-cyclo-7,8-dihydroguanosine 5'-triphosphate = cyclic pyranopterin phosphate + diphosphate [RHEA:49580]
  Function: Catalyzes the conversion of (8S)-3',8-cyclo-7,8-dihydroguanosine 5'-triphosphate to cyclic pyranopterin monophosphate (cPMP).
  Evidence for the pathway: by sequence model
